Gata6: innate immunity interactions
Curated in InnateDB. Organism: Mus musculus.

- Gata6 interacts with Med1 (physical association). pull down, PMID 11724781